Automatic matches of the figure's words to Homo sapiens gene names (unchecked): DCT, CXCL10, UNK, CD4

Caption: Relationship between PCOS and immune cells. (1) PCOS is often associated with obesity and IR. (2) Obesity and IR elevate proinflammatory cytokine release, such as TNFα and IL-6, which lead to an increase in macrophages through the NFκB pathway, resulted in A upregulation, while E downregulation, and with no interference of P, via inhibiting aromatase activation. (3) PCOS status can decrease NK cells, both PBNK and uNK, through downregulation of CXCL-10, IL-12, IL-15, and IL-18 cytokines. (4) Obesity causes an increase in DCs, and PCOS status decreases DC number, both leading to the destruction of immune defenses. (5) The steroid hormone alterations of PCOS lead to a decrease in T cells and changes in subgroup proportions. IR: insulin resistance; PCOS: polycystic ovarian syndrome; TNFα: tumor necrosis factor-α; IL: interleukin; NFκB: nuclear factor κB pathway; MIF: migration inhibitor factor; DCs: dendritic cells; PBNK: peripheral blood NK cells; uNK: uterus NK cells; ILCs: innate lymphoid cells; Th: helper T cells; Treg: regulatory T cells; A: androgen; E: estrogen; P: progesterone.
Paper: Immunophenotypic Profiles in Polycystic Ovary Syndrome. Cong Hu, et al. Mediators Inflamm. 2020;2020:5894768. PMC7106920, F1
Pathway figure: Relationship between PCOS and immune cells
